Possible Homo sapiens genes, matched automatically to the figure's text: PLD2, MTOR, CTNNB1

Caption: The formation of the double membrane of the autophagosome is benefited by the presence of phospholipids, such as PA, which confer negative curvature and vesicularization, and as such, PA is a proautophagy signal. How PA would come about this is the subject of this predictive model. Likewise, PKC is also proautophagy, as PKC phosphorylates and is a positive regulator of PLD. mTOR is a known inhibitor of autophagy, and it also specifically represses expression of PLD2, a major contributor of the intracellular PA pool. β-Catenin has a dual role when it comes to the involvement of PLD. First, β-catenin initially up-regulates PLD2 expression. Second, if there is excessive autophagy or an aberrant signal leading to it, then PLD would provide the means to degrade the phagosomal center, one of which is the Dvl, and thus, the Wnt pathway. Taking all this into consideration, we propose the existence of a PLD-PA-PKC-β-catenin-Wnt pathway that regulates autophagy and cell survival in leukocytes and that disruptions in this pathway can lead to inadequate leukocyte functionality.
Paper: A river runs through it: how autophagy, senescence, and phagocytosis could be linked to phospholipase D by Wnt signaling. Julian Gomez-Cambronero, et al. J Leukoc Biol. 2014 Nov;96(5):779-784. PMC4197569, F2
Pathway figure: Proposed model for autophagy that implicates PLD
